# hsa-miR-1252-3p

Organism: Homo sapiens
Source: miRTarBase
Content: experimentally tested microRNA to target interactions; genes are those of the organism named

Repressed targets with strong evidence (1):
- FOXR2 (forkhead box R2): Immunohistochemistry (IHC), Luciferase reporter assay, Microarray, Western blotting (site AAGUAACCCAUUUUA); PMID 31945729

Weak evidence from HITS-CLIP, PMID 19536157 (5):
MATN1 GPBP1 DYRK3 ZBTB8A CD209

Weak evidence from HITS-CLIP, PMID 21572407 (2):
- EXOC2 (exocyst complex component 2)
- MAPK6 (mitogen-activated protein kinase 6)

Weak evidence from HITS-CLIP, PMID 23313552 (4):
- MKI67 (marker of proliferation Ki-67)
- ADAM9 (ADAM metallopeptidase domain 9)
- HEXIM1 (HEXIM P-TEFb complex subunit 1)
- CAPZA1 (capping actin protein of muscle Z-line subunit alpha 1)

Weak evidence from HITS-CLIP, PMID 23706177 (1):
- CPA4 (carboxypeptidase A4)

Weak evidence from HITS-CLIP, PMID 23824327 (9):
ARPC1B, LILRB2, LILRB1, GTF2I, NPTX1, MAP3K1, CSE1L, SKIL, TPGS2

Weak evidence from HITS-CLIP, PMID 27418678 (1):
EID1

Weak evidence from PAR-CLIP, PMID 20371350 (19):
- KPNA6 (karyopherin subunit alpha 6)
- ZNF680 (zinc finger protein 680)
- ZNF662 (zinc finger protein 662)
- SETD6 (SET domain containing 6, protein lysine methyltransferase)
- BIRC5 (baculoviral IAP repeat containing 5)
- ZNF268 (zinc finger protein 268)
- SLFN11 (schlafen family member 11)
- OSBPL3 (oxysterol binding protein like 3)
- RABGEF1 (RAB guanine nucleotide exchange factor 1)
- RHOA (ras homolog family member A)
- ELOA (elongin A)
- DDX21 (DExD-box helicase 21)
- ID4 (inhibitor of DNA binding 4)
- MRPL19 (mitochondrial ribosomal protein L19)
- TRA2B (transformer 2 beta homolog)
- PAWR (pro-apoptotic WT1 regulator)
- ABHD17C (abhydrolase domain containing 17C, depalmitoylase)
- QRFPR (pyroglutamylated RFamide peptide receptor)
- IGFBP5 (insulin like growth factor binding protein 5)

Weak evidence from PAR-CLIP, PMID 21572407 (25):
ABHD2 ACTA1 AKAP8 ARL8A BAMBI CCDC6 CPLANE1 CREBBP CSDE1 ECHDC1 FYCO1 LIN7C MOB1A PNPO RAP2C RNF138 SALL3 SNX5 TMEM167A TNRC6A TRIM59 TSNAX TWF1 YY2 ZNF367

Weak evidence from PAR-CLIP, PMID 22012620 (16):
- PATE2 (prostate and testis expressed 2)
- RAB8B (RAB8B, member RAS oncogene family)
- EIF4H (eukaryotic translation initiation factor 4H)
- MYBPC1 (myosin binding protein C1)
- SOX11 (SRY-box transcription factor 11)
- DYRK2 (dual specificity tyrosine phosphorylation regulated kinase 2)
- LIFR (LIF receptor subunit alpha)
- INIP (INTS3 and NABP interacting protein)
- SRPK1 (SRSF protein kinase 1)
- CCSER2 (coiled-coil serine rich protein 2)
- NKIRAS2 (NFKB inhibitor interacting Ras like 2)
- CENPK (centromere protein K)
- WASL (WASP like actin nucleation promoting factor)
- TUBGCP4 (tubulin gamma complex component 4)
- C4orf17 (chromosome 4 open reading frame 17)
- CLDN11 (claudin 11)

Weak evidence from PAR-CLIP, PMID 22100165 (7):
- ALX1 (ALX homeobox 1)
- CIT (citron rho-interacting serine/threonine kinase)
- CLIC5 (CLIC family member 5)
- LLPH (LLP homolog, long-term synaptic facilitation factor)
- NUDT21 (nudix hydrolase 21)
- TACR3 (tachykinin receptor 3)
- ZNF654 (zinc finger protein 654)

Weak evidence from PAR-CLIP, PMID 23446348 (13):
ADAMTS4 COIL COPS8 ETV6 HOXA10 LRP6 MOAP1 SLC39A10 SOD2 TFDP1 TOGARAM2 TYW5 YWHAZ

Weak evidence from PAR-CLIP, PMID 23592263 (29):
TBC1D2B, VEGFA, TDG, FABP3, NDUFS1, GNAS, EDEM3, TTC39C, BLCAP, RAD50, TAGLN2, XPOT, UGCG, DPY19L1, STX16, TSPAN1, FXN, NAPG, GOLGA8A, EPB41L4B, IRAG1, SPOPL, MLLT10, CALR, USP12P1,
COL12A1, WDR82P1, TMBIM6, CAND1

Weak evidence from PAR-CLIP, PMID 24398324 (12):
CELF1, E2F6, IGSF3, KMT2D, NCOA3, OVOL1, RNF44, SLC5A6, SQSTM1, THBS1, TUBB2A, ZCCHC3

Weak evidence from PAR-CLIP, PMID 26701625 (9):
- WDR45B (WD repeat domain 45B)
- RTL10 (retrotransposon Gag like 10)
- TJAP1 (tight junction associated protein 1)
- WNT16 (Wnt family member 16)
- CLEC2D (C-type lectin domain family 2 member D)
- HMGA2 (high mobility group AT-hook 2)
- ARPP19 (cAMP regulated phosphoprotein 19)
- EIF2AK2 (eukaryotic translation initiation factor 2 alpha kinase 2)
- GPRC5A (G protein-coupled receptor class C group 5 member A)

Weak evidence from PAR-CLIP, PMID 27292025 (4):
LCOR MDM4 NBPF11 TMED4
